A KEGG ortholog group

Pathways:
  MAPK signaling pathway (map04010)
  Chemokine signaling pathway (map04062)
  Endocytosis (map04144)
  Hedgehog signaling pathway (map04340)
  Dopaminergic synapse (map04728)
  Olfactory transduction (map04740)
  Relaxin signaling pathway (map04926)
  Parathyroid hormone synthesis, secretion and action (map04928)
  GnRH secretion (map04929)
  Morphine addiction (map05032)
  Chemical carcinogenesis - receptor activation (map05207)

Functional classification:
  KEGG Orthology (KO) > Brite Hierarchies > Protein families: genetic information processing > Membrane trafficking
  Membrane trafficking > Endocytosis > Clathrin-mediated endocytosis > GPCR adaptor proteins

The ortholog described above: beta-arrestin
KEGG ortholog K04439
Symbol: ARRB

Genes in model organisms:
  Homo sapiens (human): ARRB1, ARRB2
  Mus musculus (house mouse): Arrb1, Arrb2
  Drosophila melanogaster (fruit fly): krz
  Caenorhabditis elegans (nematode): arr-1
  Rattus norvegicus (rat): Arrb1, Arrb2
  Danio rerio (zebrafish): arrb2a, arrb2b, arrb1

References:
  Parruti G et al. Molecular analysis of human beta-arrestin-1: cloning, tissue distribution, and regulation of expression. Identification of two isoforms generated by alternative splicing. J Biol Chem 268:9753-61 (1993) PMID:8486659
  Ahn S et al. Reciprocal regulation of angiotensin receptor-activated extracellular signal-regulated kinases by beta-arrestins 1 and 2. J Biol Chem 279:7807-11 (2004) doi:10.1074/jbc.C300443200
